L-glutamate 3(R)-hydroxylase
EC 1.14.11.76
Class: Oxidoreductases > Acting on paired donors, with incorporation or reduction of molecular oxygen > With 2-oxoglutarate as one donor, and incorporation of one atom of oxygen into each donor
Systematic name: L-glutamate,2-oxoglutarate:oxygen oxidoreductase (3R-hydroxylating)
Also called: iboH (gene name)

Reaction:
  L-glutamate + 2-oxoglutarate + O2 = (3R)-3-hydroxy-L-glutamate + succinate + CO2

Reactions in KEGG:
  L-Glutamate + 2-Oxoglutarate + Oxygen <=> (3R)-3-Hydroxy-L-glutamate + Succinate + CO2 (R12663)

Substrates:
  L-glutamate; 2-oxoglutarate; O2

Products:
  (3R)-3-hydroxy-L-glutamate; succinate; CO2

Comment:
  Requires Fe2+ and L-ascorbate. The enzyme, characterized from the basidiomycete mushroom Amanita muscaria, participates in the biosynthesis of the psychoactive compounds ibotenate and muscimol.

Orthologs:
  L-glutamate 3(R)-hydroxylase (IBOH, K24701)

History:
  EC 1.14.11.76 created 2020

References:
  Obermaier S and Muller M. Ibotenic Acid Biosynthesis in the Fly Agaric Is Initiated by Glutamate Hydroxylation. Angew Chem Int Ed Engl 59:12432-12435 (2020) PMID:32233056
